EC 1.1.1.120: galactose 1-dehydrogenase (NADP+) (BRENDA)
Synonyms: abequosedehydrogenase, AraDH, D-galactose dehydrogenase (NADP+), galactose-1DH, L-arabinose/D-galactose 1-dehydrogenase, NADP-galactose-1-dehydrogenase
KEGG pathways: Ascorbate and aldarate metabolism; Galactose metabolism
MetaCyc pathways: D-galactose degradation II; L-arabinose degradation III; L-arabinose degradation IV; L-arabinose degradation V
BRENDA pathways: degradation of pentoses

Protein:
- Pseudomonas putida, Rhizobium leguminosarum bv. trifolii, Cucumis sativus [Schiwara 1968, Aro-Kaerkkaeinen 2014, Hyskova 2017]
- mutant strain G6; Pseudomonas sp. [Cline 1965a, Cline 1965b]

Natural substrates and products:
- alpha-D-galactose + NADP+ -> D-galactonolactone + NADPH (39% of the activity compared to alpha,beta-D-galactose and alpha,beta-L-arabinose; product: product is assumed to be the corresponding -1,5-lactone); Pseudomonas sp. [Cline 1965b]
- beta-D-galactose + NADP+ -> D-galatonolactone + NADPH (product: product is assumed to be the corresponding -1,5-lactone); Pseudomonas sp. [Cline 1965b]
- D-galactose + NADP+ -> D-galactonolactone + NADPH; Pseudomonas sp., Pseudomonas sp. G6 [Cline 1965a]
- D-galactose + NADP+ -> D-galactonolactone + NADPH (furanose form, beta-configuration; product: gamma-lactone); Pseudomonas putida [Schiwara 1968]
- D-galactose + NADP+ -> D-galactonolactone + NADPH (product: product is assumed to be the corresponding -1,5-lactone); Pseudomonas sp. [Cline 1965b]

Substrates and products:
- some minor activity (about 1%) can be measured with D-xylose and L-lyxose, while no activity is detected with D-glucose or L-rhamnose; Rhizobium leguminosarum bv. trifolii [Aro-Kaerkkaeinen 2014]
- 2,6-dideoxy-D-allofuranose + NADP+ -> ? + NADPH (i.e. digitoxose, furanose form, 81% of the activity compared to abequose); Pseudomonas putida [Schiwara 1968]
- 2,6-dideoxy-D-allose + NADP+ <=> ? (81% activity compared to 3,6-dideoxy-D-galactose); Pseudomonas putida [Schiwara 1968]
- 2-deoxy-D-galactose + NADP+ -> D-galactonolactone + NADPH (114% of the activity compared to abequose); Pseudomonas putida [Schiwara 1968]
- 2-deoxy-D-galactose + NADP+ -> D-galactonolactone + NADPH (90% of the activity compared to D-galactose; product: product is assumed to be the corresponding -1,5-lactone); Pseudomonas sp., Pseudomonas sp. G6 [Cline 1965b]
- 2-deoxy-D-ribose + NADP+ -> ? + NADPH (18% of the activity compared to abequose); Pseudomonas putida [Schiwara 1968]
- 3,6-dideoxy-beta-D-galactofuranose + NADP+ -> 3,6-dideoxy-D-galactono-1,4-lactone + NADPH (i.e. abequose, furanose form, beta-configuration); Pseudomonas putida [Schiwara 1968]
- 3,6-dideoxy-D-galactose + NADP+ <=> ? (100% activity); Pseudomonas putida [Schiwara 1968]
- 3-deoxy-D-galactose + NADP+ -> D-galactonolactone + NADPH (36% of the activity compared to abequose); Pseudomonas putida [Schiwara 1968]
- 6-deoxy-D-galactose + NADP+ -> D-galactonolactone + NADPH (156% of the activity compared to D-galactose; product: product is assumed to be the corresponding -1,5-lactone); Pseudomonas sp., Pseudomonas sp. G6 [Cline 1965b]
- 6-deoxy-D-galactose + NADP+ -> D-galactonolactone + NADPH (94% of the activity compared to abequose); Pseudomonas putida [Schiwara 1968]
- alpha,beta-L-arabinose + NADP+ -> L-arabinolactone + NADPH (product: product is assumed to be the corresponding -1,5-lactone); Pseudomonas sp., Pseudomonas sp. G6 [Cline 1965b]
- beta-D-galactofuranose + NADP+ -> D-galactono-1,4-lactone + NADPH; Pseudomonas sp., Pseudomonas sp. G6 [Cline 1965a]
- beta-D-galactofuranose + NADP+ -> D-galactono-1,4-lactone + NADPH (furanose form, beta-configuration); Pseudomonas putida [Schiwara 1968]
- beta-D-galactofuranose + NADP+ -> D-galactono-1,4-lactone + NADPH (product: product is assumed to be the corresponding -1,5-lactone); Pseudomonas sp., Pseudomonas sp. G6 [Cline 1965b]
- beta-L-arabinose + NADP+ -> L-arabinolactone + NADPH (63% of the activity compared to alpha,beta-L-arabinose and alpha,beta-D-galactose; product: product is assumed to be the corresponding -1,5-lactone); Pseudomonas sp., Pseudomonas sp. G6 [Cline 1965b]
- D-arabinose + NADP+ -> D-arabinolactone + NADPH (5% of the activity compared to abequose); Pseudomonas putida [Schiwara 1968]
- D-fucose + NAD+ -> ?; Rhizobium leguminosarum bv. trifolii [Aro-Kaerkkaeinen 2014]
- D-fucose + NADP+ -> ? (100% activity); Rhizobium leguminosarum bv. trifolii [Aro-Kaerkkaeinen 2014]
- D-galactose + NAD+ -> D-galactono-1,5-lactone + NADH + H+; Rhizobium leguminosarum bv. trifolii [Aro-Kaerkkaeinen 2014]
- D-galactose + NADP+ -> D-galactono-1,5-lactone + NADPH + H+ (69% activity compared to D-fucose); Rhizobium leguminosarum bv. trifolii [Aro-Kaerkkaeinen 2014]
- D-ribose + NADP+ -> ? + NADPH (traces of activity); Pseudomonas putida [Schiwara 1968]
- L-arabinose + NAD+ -> L-arabino-1,5-lactone + NADH + H+; Rhizobium leguminosarum bv. trifolii [Aro-Kaerkkaeinen 2014]
- L-arabinose + NADP+ -> ? (12% activity compared to D-fucose); Rhizobium leguminosarum bv. trifolii [Aro-Kaerkkaeinen 2014]
- L-arabinose + NADP+ -> L-arabino-1,5-lactone + NADPH + H+ (21% activity compared to D-fucose); Rhizobium leguminosarum bv. trifolii [Aro-Kaerkkaeinen 2014]
- L-arabinose + NADP+ -> L-arabino-1,5-lactone + NADPH + H+ (44% of the activity compared to D-galactose; product: product is assumed to be the corresponding -1,5-lactone); Pseudomonas sp. [Cline 1965b]
- L-arabinose + NADP+ -> L-arabinolactone + NADPH (6% of the compared to abequose); Pseudomonas putida [Schiwara 1968]

Cofactors:
- NAD+ (the enzyme prefers NADP+ but uses also NAD+ as a cofactor); Rhizobium leguminosarum bv. trifolii [Aro-Kaerkkaeinen 2014]
- NADP+; Pseudomonas sp. [Cline 1965a]
- NADP+ (cannot be replaced by NAD+); Pseudomonas sp., Pseudomonas putida [Cline 1965b, Schiwara 1968]
- NADP+ (the enzyme prefers NADP+ but uses also NAD+ as a cofactor); Rhizobium leguminosarum bv. trifolii [Aro-Kaerkkaeinen 2014]
- NADPH; Cucumis sativus [Hyskova 2017]

Inhibitors (-):
- cysteine (82% inhibition at 20 mM); Pseudomonas putida [Schiwara 1968]
- glutathione (27% inhibition at 20 mM); Pseudomonas putida [Schiwara 1968]
- Hg2+ (complete inhibition at 1 mM); Pseudomonas putida [Schiwara 1968]
- p-chloromercuribenzoate (complete inhibition at 1 mM, partial reversible by low concentration of cysteine); Pseudomonas putida [Schiwara 1968]
- thioglycolate (96% inhibition at 10 mM); Pseudomonas putida [Schiwara 1968]

KM:
- 0.037 mM for NADP+; Pseudomonas putida [Schiwara 1968]
- 0.48 mM for D-galactose (with NAD+ as cosubstrate, at pH 9.0 and 23°C); Rhizobium leguminosarum bv. trifolii [Aro-Kaerkkaeinen 2014]
- 0.5 mM for D-galactose (with NADP+ as cosubstrate, at pH 9.0 and 23°C); Rhizobium leguminosarum bv. trifolii [Aro-Kaerkkaeinen 2014]
- 12 mM for 2-deoxy-D-galactose; Pseudomonas putida [Schiwara 1968]
- 130 mM for 2,6-dideoxy-D-allose; Pseudomonas putida [Schiwara 1968]
- 3.3 mM for 3,6-Dideoxy-D-galactose; Pseudomonas putida [Schiwara 1968]
- 420 mM for D-galactose; Pseudomonas putida [Schiwara 1968]
- 48 mM for 3-Deoxy-D-galactose; Pseudomonas putida [Schiwara 1968]
- 60 mM for 6-deoxy-D-galactose; Pseudomonas putida [Schiwara 1968]

kcat:
- 38.12 s-1 for D-galactose (with NAD+ as cosubstrate, at pH 9.0 and 23°C); Rhizobium leguminosarum bv. trifolii [Aro-Kaerkkaeinen 2014]
- 69.9 s-1 for D-galactose (with NADP+ as cosubstrate, at pH 9.0 and 23°C); Rhizobium leguminosarum bv. trifolii [Aro-Kaerkkaeinen 2014]

kcat/KM:
- 140 mM-1 s-1 for D-galactose (with NADP+ as cosubstrate, at pH 9.0 and 23°C); Rhizobium leguminosarum bv. trifolii [Aro-Kaerkkaeinen 2014]
- 80.17 mM-1 s-1 for D-galactose (with NAD+ as cosubstrate, at pH 9.0 and 23°C); Rhizobium leguminosarum bv. trifolii [Aro-Kaerkkaeinen 2014]

Specific activity:
- 170 µmol/min/mg; Pseudomonas sp. [Cline 1965a]
- 4.88 µmol/min/mg (substrate: D-galactose); Pseudomonas putida [Schiwara 1968]

Expression:
- up-regulated (activity increases at the beginning of salt stress, up to 3.6fold increase. Hypoosmotic stress does not induce the activity); Cucumis sativus [Hyskova 2017]

Source tissue:
- cell culture; Pseudomonas sp., Pseudomonas putida [Cline 1965a, Cline 1965b, Schiwara 1968]
- leaf; Cucumis sativus [Hyskova 2017]
- root; Cucumis sativus [Hyskova 2017]

Subunits:
- homodimer (2 * 000, SDS-PAGE); Rhizobium leguminosarum bv. trifolii [Aro-Kaerkkaeinen 2014]

pH optimum:
- 10.5 (substrate: abequose); Pseudomonas putida [Schiwara 1968]
- 7.8 (assay at); Cucumis sativus [Hyskova 2017]

Temperature optimum:
- 20 °C (assay at); Cucumis sativus [Hyskova 2017]

Stability:
- very stable at -15°C; Pseudomonas putida [Schiwara 1968]

Storage:
- 4°C, ammonium sulfate precipitate, many months, without appreciable loss of activity; Pseudomonas sp. [Cline 1965a]

Crystal structure:
- ammonium sulfate precipitation, 40% saturation; Pseudomonas sp. [Cline 1965a]

Cloning:
- expressed in Saccharomyces cerevisiae strain H3756; Rhizobium leguminosarum bv. trifolii [Aro-Kaerkkaeinen 2014]

Purification:
- partial; Pseudomonas putida [Schiwara 1968]
- to homogeneity, chromatography techniques; Pseudomonas sp. [Cline 1965a]

Names used:
- abequosedehydrogenase; Pseudomonas putida [Schiwara 1968]
- AraDH; Rhizobium leguminosarum bv. trifolii [Aro-Kaerkkaeinen 2014]
- galactose-1DH; Cucumis sativus [Hyskova 2017]
- L-arabinose/D-galactose 1-dehydrogenase; Rhizobium leguminosarum bv. trifolii [Aro-Kaerkkaeinen 2014]
- NADP-galactose-1-dehydrogenase; Cucumis sativus [Hyskova 2017]

References:
[Cline 1965a] Cline, A.L.; Hu, A.S.L. The isolation of three sugar dehydrogenases from a pseudomonad (1965), J. Biol. Chem., 240, 4488-4492.
[Cline 1965b] Cline, A.L.; Hu, A.S.L. Enzymatic characterization and comparison of three sugar dehydrogenases from a pseudomonad (1965), J. Biol. Chem., 240, 4493-4497.
[Schiwara 1968] Schiwara, H.W.; Domagk, G.F. Anreicherung und Charakterisierung einer NADP+-abhängigen Abequosedehydrogenase aus Pseudomonas putida (1968), Hoppe-Seyler's Z. Physiol. Chem., 349, 1321-1329.
[Aro-Kaerkkaeinen 2014] Aro-Kaerkkaeinen, N.; Toivari, M.; Maaheimo, H.; Ylilauri, M.; Pentikaeinen, O.T.; Andberg, M.; Oja, M.; Penttilae, M.; Wiebe, M.G.; Ruohonen, L.; Koivula, A. L-arabinose/D-galactose 1-dehydrogenase of Rhizobium leguminosarum bv. trifolii characterised and applied for bioconversion of L-arabinose to L-arabonate with Saccharomyces cerevisiae (2014), Appl. Microbiol. Biotechnol., 98, 9653-9665.
[Hyskova 2017] Hyskova, V.; Pliskova, V.; Cerveny, V.; Ryslava, H. NADP-dependent enzymes are involved in response to salt and hypoosmotic stress in cucumber plants (2017), Gen. Physiol. Biophys., 36, 247-258 .